A compound

Properties:
Formula: C20H38O2
Exact mass: 310.2872
Mol weight: 310.51

Reactions:
Icosenoyl-CoA + H2O <=> CoA + this compound (R08186, EC 3.1.2.-)

Pathways:
Biosynthesis of unsaturated fatty acids (map01040)

Classification:
Compounds with biological roles > Lipids > Fatty acids > Unsaturated fatty acids
Lipids > FA  Fatty acyls > FA01 Fatty Acids and Conjugates > FA0103 Unsaturated fatty acids > Monounsaturated fatty acids

This compound is Icosenoic acid.
KEGG compound C16526
Also called: Eicosenoic acid; 11-Icosenoic acid; 11-Eicosenoic acid; (11Z)-Icosenoic acid; (11Z)-Eicosenoic acid; (Z)-Icosa-11-enoic acid

Cross-references:
PubChem: 51090855
ChEBI: 32425
LIPIDMAPS: LMFA01030085
KNApSAcK: C00035628
NIKKAJI: J12.741H
